hsa-miR-147a
Mus musculus, miRTarBase

Content: experimentally tested microRNA to target interactions; genes are those of the organism named

Weak evidence from HITS-CLIP聽, PMID 24038734 (3):
Fhl2 Mitf Runx1t1
